Tolazoline
Canis lupus familiaris, Comparative Toxicogenomics Database, MeSH D014043

Effects on cell and tissue processes:
- Metiamide inhibits the reaction [Tolazoline results in increased vasodilation], in Muscle, Skeletal, Blood Vessels (PMID 94629)
- Tolazoline results in increased vasodilation, in Muscle, Skeletal, Blood Vessels (PMID 94629)
